EC 2.5.1.B35: tetratrans,hexacis-undecaprenyl-diphosphate synthase [geranylfarnesyl-diphosphate specific] (BRENDA)
Reaction: geranylfarnesyl diphosphate + 6 isopentenyl diphosphate = 6 diphosphate + tetratrans,hexacis-undecaprenyl diphosphate
Class: Transferases > Transferring alkyl or aryl groups, other than methyl groups > Transferring alkyl or aryl groups, other than methyl groups (only sub-subclass identified to date)
Synonyms: ape_1385, undecaprenyl diphosphate synthase, UPP synthase

Protein in Aeropyrum pernix: uppS (Q9YC66) [Mori 2013]
Natural substrates and products in Aeropyrum pernix: geranylfarnesyl diphosphate + 6 isopentenyl diphosphate -> 6 diphosphate + tetratrans,hexacis-undecaprenyl diphosphate (the enzyme is involved in the biosynthetic pathway for isoprenoid compounds) [Mori 2013]
Substrates and products in Aeropyrum pernix: (2E,6E)-farnesyl diphosphate + 8 isopentenyl diphosphate -> 8 diphosphate + ditrans,octacis-undecaprenyl diphosphate (about 95% of the activity with geranylfarnesyl diphosphate. The main product is undecaprenyl diphosphate, regardless of the substrate. If the ratio of IPP to the allylic substrate becomes lower, the product will be shorter, probably because of the shortage of isopentenyl diphosphate or because of the frequent dissociation of an intermediate from the active site by competitive binding of the hydrophobic allylic substrate; product: the stereochemistry of the product is not experimentally determined) [Mori 2013]; geranyl diphosphate + 9 isopentenyl diphosphate -> 9 diphosphate + monotrans,nonacis-undecaprenyl diphosphate (about 65% of the activity with geranylfarnesyl diphosphate. The main product is undecaprenyl diphosphate, regardless of the substrate. If the ratio of IPP to the allylic substrate becomes lower, the product will be shorter, probably because of the shortage of isopentenyl diphosphate or because of the frequent dissociation of an intermediate from the active site by competitive binding of the hydrophobic allylic substrate; product: the stereochemistry of the product is not experimentally determined) [Mori 2013]; geranylfarnesyl diphosphate + 6 isopentenyl diphosphate -> 6 diphosphate + tetratrans,hexacis-undecaprenyl diphosphate (geranylfarnesyl diphosphate is the most preferred allylic substrate. The main product is undecaprenyl diphosphate, regardless of the substrate. If the ratio of isopentenyl diphosphate to the allylic substrate becomes lower, the product will be shorter, probably because of the shortage of isopentenyl diphosphate or because of the frequent dissociation of an intermediate from the active site by competitive binding of the hydrophobic allylic substrate; product: the stereochemistry of the product is not experimentally determined) [Mori 2013]; geranylgeranyl diphosphate + 7 isopentenyl diphosphate -> 7 diphosphate + tritrans,heptacis-undecaprenyl diphosphate (about 45% of the activity with geranylfarnesyl diphosphate. The main product is undecaprenyl diphosphate, regardless of the substrate. If the ratio of IPP to the allylic substrate becomes lower, the product will be shorter, probably because of the shortage of isopentenyl diphosphate or because of the frequent dissociation of an intermediate from the active site by competitive binding of the hydrophobic allylic substrate. When the ratio of isopentenyl diphosphate to geranylfarnesyl diphosphate is decreased to 1, the UPP synthase predominately yields shorter C3045 products; product: the stereochemistry of the product is not experimentally determined) [Mori 2013]
Substrates and products in Aeropyrum pernix: dimethylallyl diphosphate does not react with the enzyme. If the ratio of IPP to the allylic substrate becomes lower, the product will be shorter, probably because of the shortage of isopentenyl diphosphate or because of the frequent dissociation of an intermediate from the active site by competitive binding of the hydrophobic allylic substrate [Mori 2013]
Metals and ions in Aeropyrum pernix: Ca2+ (a divalent metal ion is necessary for the activity. Ca2+, Mn2+ and Cu2+ all confer significantly lower activity than Mg2+ does) [Mori 2013]; Cu2+ (a divalent metal ion is necessary for the activity. Ca2+, Mn2+ and Cu2+ all confer significantly lower activity than Mg2+ does) [Mori 2013]; Mg2+ (a divalent metal ion is necessary for the activity. The addition of 5 mM Mg2+ gives the highest activity within the conditions tested. A 10fold higher concentration of Mg2+ continues to show activity that is comparable to 5 mM Mg2+) [Mori 2013]; Mn2+ (a divalent metal ion is necessary for the activity. Ca2+, Mn2+ and Cu2+ all confer significantly lower activity than Mg2+ does) [Mori 2013]
Inhibitors (-) in Aeropyrum pernix: EDTA (5 mM, complete inhibition) [Mori 2013]
Function in Aeropyrum pernix: physiological function (the enzyme is involved in the biosynthetic pathway for isoprenoid compounds) [Mori 2013]
pH optimum in Aeropyrum pernix: 7 (assay at) [Mori 2013]
Temperature optimum in Aeropyrum pernix: 60 °C (assay at) [Mori 2013]
Thermal stability in Aeropyrum pernix: 90 °C (1 h, the enzyme retains more than 80% of its activity) [Mori 2013]; 100 °C (1 h, complete inactivation) [Mori 2013]
Cloning in Aeropyrum pernix: expressed in Escherichia coli [Mori 2013]
Names used in Aeropyrum pernix: ape_1385 (locus name) [Mori 2013]; undecaprenyl diphosphate synthase (ambiguous) [Mori 2013]; UPP synthase [Mori 2013]

References:
[Mori 2013] Mori, T.; Ogawa, T.; Yoshimura, T.; Hemmi, H. Substrate specificity of undecaprenyl diphosphate synthase from the hyperthermophilic archaeon Aeropyrum pernix (2013), Biochem. Biophys. Res. Commun., 436, 230-234.